Ortholog: nuclear cap-binding protein subunit 1
KEGG ortholog K12882
Symbol: NCBP1, CBP80

## Pathways
Nucleocytoplasmic transport (map03013)
mRNA surveillance pathway (map03015)
Spliceosome (map03040)
Amyotrophic lateral sclerosis (map05014)

## Functional classification
KEGG Orthology (KO) > Brite Hierarchies > Protein families: genetic information processing > Messenger RNA biogenesis
KEGG Orthology (KO) > Brite Hierarchies > Protein families: genetic information processing > Spliceosome
Messenger RNA biogenesis > Eukaryotic type > mRNA processing factors > 5' end processing > Cap binding complex
Spliceosome > Common components > Common spliceosomal components > Cap binding complex

## Genes in model organisms
Homo sapiens (human): NCBP1
Mus musculus (house mouse): Ncbp1
Drosophila melanogaster (fruit fly): Cbp80, CG7907
Caenorhabditis elegans (nematode): ncbp-1
Saccharomyces cerevisiae (budding yeast): STO1
Arabidopsis thaliana (thale cress): ABH1
Rattus norvegicus (rat): Ncbp1
Danio rerio (zebrafish): ncbp1
Schizosaccharomyces pombe (fission yeast): cbc1
Oryza sativa japonica (Japanese rice): ABH1

## References
Dias SM et al. The molecular basis for the regulation of the cap-binding complex by the importins. Nat Struct Mol Biol 16:930-7 (2009) doi:10.1038/nsmb.1649
Ishigaki Y et al. Evidence for a pioneer round of mRNA translation: mRNAs subject to nonsense-mediated decay in mammalian cells are bound by CBP80 and CBP20. Cell 106:607-17 (2001) doi:10.1016/S0092-8674(01)00475-5
Izaurralde E et al. A nuclear cap binding protein complex involved in pre-mRNA splicing. Cell 78:657-68 (1994) PMID:8069914
